Organism: Anas platyrhynchos (Mallard) (Anas boschas)

Sub-pathway: L-arginine from L-ornithine and carbamoyl phosphate
Step 3 of 3: Argininosuccinate lyase, gene ASL2, UniProt P24058, EC 4.3.2.1
  2-(N(omega)-L-arginino)succinate = fumarate + L-arginine [RHEA:24020] PMID:10029536, PMID:11258884, PMID:11698398, PMID:15320872, PMID:9369472
  Function: Delta crystallin, the principal crystallin in embryonic lens, is found only in birds and reptiles. This protein also functions as an enzymatically active argininosuccinate lyase.

Pathway: L-arginine biosynthesis (amino-acid biosynthesis) in Anas platyrhynchos (Mallard) (Anas boschas).
